1,2-(9Z-octadecenoyl)-sn-glycero-3-phosphoethanolamine (cpd25142) in ModelSEED biochemistry

formula C41H78NO8P, charge 0, mass 757.0; SMILES CCCCCCCC/C=C\CCCCCCCC(=O)OC[C@H](COP(=O)([O-])OCC[NH3+])OC(=O)CCCCCCC/C=C\CCCCCCCC; InChIKey MWRBNPKJOOWZPW-NYVOMTAGSA-N

Synonyms: 1,2-di-(9Z-octadecenoyl)-sn-glycero-3-phosphoethanolamine; 1-(9Z)-octadecenoyl-2-(9Z)-octadecenoyl-sn-glycero-3-phosphoethanolamine zwitterion; 1-18:1-2-18:1-phosphatidylethanolamine; 1-C18:1(omega-9)-2-C18:1(omega-9)-phosphatidylethanolamine zwitterion; 18:1-18:1-PE; 2-azaniumylethyl (2R)-2,3-bis[(9Z)-octadec-9-enoyloxy]propyl phosphate; phosphatidylethanolamine (1-18:1-2-18:1)

MetaCyc CPD-8291; ChEBI 74986

Formed in:
- H2O [inside] + ATP [inside] + 1,2-(9Z-octadecenoyl)-sn-glycero-3-phosphoethanolamine [inside] => ADP [inside] + Phosphate [inside] + H+ [inside] + 1,2-(9Z-octadecenoyl)-sn-glycero-3-phosphoethanolamine [outside] (rxn18250, EC 3.6.3.1)
- cis-octadec-9-enoyl-coa + 1-(9Z-octadecenoyl)-sn-glycero-3-phosphoethanolamine <=> CoA + 1,2-(9Z-octadecenoyl)-sn-glycero-3-phosphoethanolamine (rxn42501)
- Oleoyl-CoA + 1-(9Z-octadecenoyl)-sn-glycero-3-phosphoethanolamine <=> CoA + 1,2-(9Z-octadecenoyl)-sn-glycero-3-phosphoethanolamine (rxn50665)
- CDPethanolamine + 1,2-di-(9Z-octadecenoyl)-glycerol <=> CMP + H+ + 1,2-(9Z-octadecenoyl)-sn-glycero-3-phosphoethanolamine (rxn51891)
- CDPethanolamine + 1,2-diolein <=> CMP + H+ + 1,2-(9Z-octadecenoyl)-sn-glycero-3-phosphoethanolamine (rxn53666)
Consumed in:
- H2O + 1,2-(9Z-octadecenoyl)-sn-glycero-3-phosphoethanolamine => H+ + Oleate + 1-(9Z-octadecenoyl)-sn-glycero-3-phosphoethanolamine (rxn45167)
- 1,2-dihexadecanoyl-sn-glycero-3-phosphocholine + 1,2-(9Z-octadecenoyl)-sn-glycero-3-phosphoethanolamine <=> H+ + hexadecanoyl-sn-glycero-3-phosphocholine + N-hexadecanoyl-1,2-di-(9Z-octadecenoyl)-sn-glycero-3-phosphoethanolamine (rxn51377)
- 1,2-(9Z-octadecenoyl)-sn-glycero-3-phosphoethanolamine + 1,2-diolein <=> Glycerol trioleate + 1-(9Z-octadecenoyl)-sn-glycero-3-phosphoethanolamine (rxn51876)
- 1,2-dihexadecanoyl-sn-glycero-3-phosphocholine + 1,2-(9Z-octadecenoyl)-sn-glycero-3-phosphoethanolamine <=> H+ + 2-hexadecanoyl-sn-glycero-3-phosphocholine + N-hexadecanoyl-1,2-di-(9Z-octadecenoyl)-sn-glycero-3-phosphoethanolamine (rxn52033)
- 1,2-dihexadecanoyl-sn-glycero-3-phosphocholine + 1,2-(9Z-octadecenoyl)-sn-glycero-3-phosphoethanolamine <=> H+ + 1-Palmitoylglycerophosphocholine + N-hexadecanoyl-1,2-di-(9Z-octadecenoyl)-sn-glycero-3-phosphoethanolamine (rxn52034)
- 1,2-(9Z-octadecenoyl)-sn-glycero-3-phosphoethanolamine + 1-hexadecanoyl-2-(5Z,8Z,11Z,14Z-eicosatetraenoyl)-sn-glycero-3-phosphocholine <=> H+ + 1-Palmitoylglycerophosphocholine + N-(5Z,8Z,11Z,14Z-eicosatetraenoyl)-1,2-di-(9Z-octadecenoyl)-sn-glycero-3-phosphoethanolamine (rxn52093)
- 1,2-(9Z-octadecenoyl)-sn-glycero-3-phosphoethanolamine + 1-octadecanoyl-2-hexadecanoyl-sn-glycero-3-phosphocholine <=> H+ + 2-hexadecanoyl-sn-glycero-3-phosphocholine + N-octadecanoyl-1,2-di-(9Z-octadecenoyl)-sn-glycero-3-phosphoethanolamine (rxn53854)
- 1,2-(9Z-octadecenoyl)-sn-glycero-3-phosphoethanolamine + 1-hexadecanoyl-2-octadecanoyl-sn-glycero-3-phosphocholine <=> H+ + 2-octadecanoyl-sn-glycero-3-phosphocholine + N-hexadecanoyl-1,2-di-(9Z-octadecenoyl)-sn-glycero-3-phosphoethanolamine (rxn53855)
- 1,2-(9Z-octadecenoyl)-sn-glycero-3-phosphoethanolamine + 1,2-di-(5Z,8Z,11Z,14Z-eicosatetraenoyl)-sn-glycero-3-phosphocholine <=> H+ + 2-(5Z,8Z,11Z,14Z)-eicosatetraenoyl-sn-glycero-3-phosphocholine + N-(5Z,8Z,11Z,14Z-eicosatetraenoyl)-1,2-di-(9Z-octadecenoyl)-sn-glycero-3-phosphoethanolamine (rxn53856)
- 2 1,2-(9Z-octadecenoyl)-sn-glycero-3-phosphoethanolamine <=> H+ + 2-(9Z-octadecenoyl)-sn-glycero-3-phosphoethanolamine + N,1,2-tri-(9Z-octadecenoyl)-sn-glycero-3-phosphoethanolamine (rxn53857)
- 1-Hexadecanoyl-2-(9Z-octadecenoyl)-sn-glycero-3-phosphocholine + 1,2-(9Z-octadecenoyl)-sn-glycero-3-phosphoethanolamine <=> H+ + 1-Palmitoylglycerophosphocholine + N,1,2-tri-(9Z-octadecenoyl)-sn-glycero-3-phosphoethanolamine (rxn54110)
- 2 H2O + 1,2-(9Z-octadecenoyl)-sn-glycero-3-phosphoethanolamine => 2 H+ + 2 Oleate + Glycerophosphoethanolamine (rxn54901)
- S-Adenosyl-L-methionine + 1,2-(9Z-octadecenoyl)-sn-glycero-3-phosphoethanolamine <=> S-Adenosyl-homocysteine + H+ + 1,2-di-(9Z-octadecenoyl)-sn-glycero-3-phospho-N-methylethanolamine (rxn56960)